Astragaloside A against lung adenocarcinoma based on network pharmacology combined with molecular dynamics simulation technique
Mechanism of astragaloside A against lung adenocarcinoma based on network pharmacology combined with molecular dynamics simulation technique. Jian Ding, et al. Sci Rep. 2025;15(NA). PMC11978951, F4

Compound-target-pathway network of Astragaloside A in lung adenocarcinoma

Possible Homo sapiens genes, matched automatically to the figure's text: CREBBP, ITGAV, NFE2L2, STAT3, PIK3CA, PTPN11, RXRA, VEGFA, TLR4, MTOR, TYMS, ACACA, FGF2, MMP2, CDK4, AR, ABL1, PLAU, EP300, MDM2, CHUK, NFKB1, EGFR, CDK2, AKT1, GCK, BCL2L1, MUC1, BCL6, CFTR, SRC, PDGFRA, HSP90AA1, PIK3CG, CYP3A4, IDH1, AKT2, ITGB1
